Il2rb (MGI:MGI:96550)
Organism: Mus musculus
Type: Gene Ontology causal activity model

Annotated activities:
- Il2rb has interleukin-2 binding; input Il2 [physical interaction: PMID 8262055]
- Il2rb has interleukin-2 receptor activity [sequence orthology: GO_REF:0000008]
- Il2rb acts causally upstream of or within cytokine-mediated signaling pathway [sequence orthology: GO_REF:0000008]
- Il2rb acts causally upstream of or within negative regulation of apoptotic process [sequence orthology: GO_REF:0000008]
Other statements:
- Il2rb (located in cell surface) [direct assay: PMID 20818394]
- Il2rb (located in external side of plasma membrane (part of CD4-positive, alpha-beta T cell)) [direct assay: PMID 16227984]
- Il2rb (located in external side of plasma membrane (part of T cell)) [direct assay: PMID 19723499]
- Il2rb (located in external side of plasma membrane (part of natural killer cell)) [direct assay: PMID 9841920]
- Il2rb (located in external side of plasma membrane) [direct assay: PMID 17082577]